Relations of Homo sapiens CDK5RAP3 in Comparative Toxicogenomics Database, through Pathway Commons
Gene-to-gene relations here were derived automatically, often by joining two papers through a shared chemical. They need not mean that one gene acts on the other.

CDK5RAP3 has its expression controlled by INS [PMID 28628672].
CDK5RAP3 is affected by 2,2',4,4'-Tetrabromodiphenyl ether [PMID 31675489]; 2,4,6-tribromophenol [PMID 31675489]; 2,4-dibromophenyl 2,4,6-tribromophenyl ether [PMID 31675489]; 3,3',5,5'-tetrabromobisphenol A [PMID 31675489]; 3-isobutyl-1-methyl-7H-xanthine [PMID 28628672]; 4,4'-sulfonyldiphenol [PMID 34186270]; Bisphenol B [PMID 34186270]; Copper [PMID 24690739]; Resveratrol [PMID 23557933]; acrolein [PMID 32699268]; alpha-pinene [PMID 32699268]; aristolochic acid A [PMID 33212167]; benzo[a]pyrene [PMID 27901495]; bisphenol F [PMID 28628672]; butan-1-ol [PMID 29432896]; cadmium atom [PMID 35301059]; cisplatin [PMID 27392435]; coumarin [PMID 35688186]; cyclosporin A [PMID 27989131]; decabromodiphenyl ether [PMID 31675489]; dexamethasone [PMID 28628672]; dicrotophos [PMID 28302478]; disulfiram [PMID 24690739]; hydrogen peroxide [PMID 20044591]; indometacin [PMID 28628672].
CDK5RAP3 is affected by ivermectin [PMID 32959892]; ozone [PMID 32699268, 35430440]; silicon dioxide [PMID 25351596]; sodium arsenite [PMID 34032870]; temozolomide [PMID 31758290]; thapsigargin [PMID 29453283]; troglitazone [PMID 19140230]; tunicamycin [PMID 29453283]; volatile organic compound [PMID 32699268].